Pathway figure: Contrasting mechanisms of thrombosis in myeloproliferative neoplasms (MPNs) and chronic inflammatory diseases: a cell‐driven versus cytokine‐driven model
Paper: Positive and Negative Cardiovascular Effects of JAK Inhibitors in Inflammation. Aliki Zavoriti, et al. ACR Open Rheumatol. 2026 Jun;8(6). PMC13270778, F4
Possible Homo sapiens genes, matched automatically to the figure's text: JAK2, TF, TNF

Caption: Contrasting mechanisms of thrombosis in myeloproliferative neoplasms (MPNs) and chronic inflammatory diseases: a cell‐driven versus cytokine‐driven model. The primary cause of thrombosis in MPNs is clonal hematopoietic cell expansion and hyperactivation. By contrast, the primary cause of thrombosis in chronic inflammatory diseases is massive release of inflammatory cytokines from inflamed tissues. The key player in MPNs is the JAK2 mutation (JAK2V617F), that causes the JAK/STAT pathway to be constitutively active in newly forming blood cells (platelets, leukocytes, and erythrocytes), resulting in cell intrinsic abnormalities, in addition to the aberrant expansion. These abnormalities comprise increased deformability of erythrocytes, up‐regulation of thromboinflammatory genes such as P‐selectin, release of microparticles containing TF and excessive cytokine production (IL‐6 and TNF) establishing a proinflammatory state. These cytokines together with leukocyte: platelet aggregates activate ECs, inducing a proadhesive and procoagulant state. In chronic diseases, the key players are inflammatory cytokines (IL‐6, TNF, and IL‐17) leading to a hypercoagulation state by directly affecting ECs (the primary site of damage). The combination of IL‐17 and TNF affects these cells by inducing a proinflammatory state and by upregulating adhesion molecules (VCAM‐1 and ICAM‐1) and TF, whereas suppressing natural anticoagulants such as thrombomodulin. In MPNs, JAK2 inhibitors directly target the JAK2V617F mutation in blood‐forming cells, which in turn normalizes blood cell counts and reduces their prothrombotic properties. In inflammatory diseases such as in rheumatoid arthritis, JAKi can inhibit the downstream effects of some cytokines like IL‐6, but they do not directly inhibit the prothrombotic effects of TNF and IL‐17 on ECs, therefore JAKi might be less effective at preventing cardiovascular disease in this context. CAM, cell adhesion molecule; EC, endothelial cell; IL, interleukin; JAKi, JAK inhibitor; TF, tissue factor; TNF, tumor necrosis factor; TM, thrombomodulin
